Drug: Chlorproethazine (INN)
KEGG drug D07308

## Properties
* Formula: C19H23ClN2S
* Exact mass: 346.1270
* Mol weight: 346.92

## Efficacy
* Antipsychotic, Muscle relaxant, Neuroleptic

## Interactions
* Drug interaction

## Class
* Neuropsychiatric agent
* DG03200  Antipsychotic agent
* DG01905  Phenothiazine antipsychotics

## Classification
* Anatomical Therapeutic Chemical (ATC) classification > N NERVOUS SYSTEM > N05 PSYCHOLEPTICS > N05A ANTIPSYCHOTICS > N05AA Phenothiazines with aliphatic side-chain > N05AA07 Chlorproethazine
* Drug groups > Neuropsychiatric agent > DG03200  Antipsychotic agent > DG01905  Phenothiazine antipsychotics > DG00873  Chlorproethazine

## Comment
* Phenothiazine derivative
* ATC code: N05AA07
* Chemical structure group: DG00873

## Cross-references
* CAS: 84-01-5
* PubChem: 51091645
* LigandBox: D07308
* NIKKAJI: J4.889E
